A biochemical reaction

[Equation]
ATP + O-Alkylglycerone <=> ADP + O-Alkylglycerone phosphate

[Compounds]
  ATP (C00002, C10H16N5O13P3)
  ADP (C00008, C10H15N5O10P2)
  O-Alkylglycerone (C02446, C3H5O3R)
  O-Alkylglycerone phosphate (C03715, C3H6O6PR)

[Substrate-product pairs]
  ATP / ADP (RC00002)
  O-Alkylglycerone / O-Alkylglycerone phosphate (RC00017)

Name of this reaction: ATP:O-alkylglycerone phosphotransferase
KEGG reaction R03944

[Enzymes]
  alkylglycerone kinase (EC 2.7.1.84)

[Cross-references]
  RHEA: 23091
